GlcNAc-1,6-anhydro-MurNAc-(L-alanyl-gamma-D-glutamyl-meso-2,6-diaminopimeloyl-D-alanine) tetrapeptide (cpd33158) in ModelSEED biochemistry

formula C37H56N7O20R, charge -2; SMILES *O[C@H]1[C@H](O)[C@@H](NC(C)=O)[C@H](O[C@@H]2C3COC(O3)[C@H](NC(C)=O)[C@H]2O[C@H](C)C(=O)N[C@@H](C)C(=O)N[C@H](CCC(=O)N[C@@H](CCC[C@@H]([NH3+])C(=O)[O-])C(=O)N[C@H](C)C(=O)[O-])C(=O)[O-])O[C@@H]1CO

Synonyms: GlcNAc-1,6-anhydro-MurNAc-tetrapeptide; a mature peptidoglycan (with L-alanyl-gamma-D-glutamyl-meso-2,6-diaminopimeloyl-D-alanine tetrapeptide); a mature peptidoglycan with (L-alanyl-gamma-D-glutamyl-meso-2,6-diaminopimeloyl-D-alanine) tetrapeptide

MetaCyc CPD-17986

Formed in:
- CPD-17926 <=> H+ + Bactoprenyl diphosphate + GlcNAc-1,6-anhydro-MurNAc-(L-alanyl-gamma-D-glutamyl-meso-2,6-diaminopimeloyl-D-alanine) tetrapeptide (rxn47987)
- a mature peptidoglycan (meso-diaminopimelate containing) <=> GlcNAc-1,6-anhydro-MurNAc-(L-alanyl-gamma-D-glutamyl-meso-2,6-diaminopimeloyl-D-alanine) tetrapeptide + a mature peptidoglycan strand with GlcNAc terminus (rxn59383)
- H2O + a mature peptidoglycan with D,D cross-links (meso-diaminopimelate containing) <=> GlcNAc-1,6-anhydro-MurNAc-(L-alanyl-gamma-D-glutamyl-meso-2,6-diaminopimeloyl-D-alanine) tetrapeptide + CPD-17931 (rxn59595)
- a nascent peptidoglycan (meso-DAP containing) <=> a nascent peptidoglycan (meso-DAP containing) with GlcNAc terminus + GlcNAc-1,6-anhydro-MurNAc-(L-alanyl-gamma-D-glutamyl-meso-2,6-diaminopimeloyl-D-alanine) tetrapeptide (rxn60191)